Reaction: 100 CMP + Phosphatidylserine (yeast specific) = 100 L-serine + CDPdiacylglycerol (yeast specific)
Not balanced or not checked.

The same reaction in each source database:
- BiGG: CMP C9H12N3O8P + H+ + 0.01 Phosphatidylserine  yeast specific C3840H7144N100O1000P100 = L-Serine + 0.01 CDPdiacylglycerol  yeast specific C4440H7744N300O1500P200
- BiGG: CMP C9H12N3O8P + H+ + 0.01 Phosphatidylserine  yeast specific C3840H7144N100O1000P100 = 0.01 CDPdiacylglycerol  yeast specific C4440H7744N300O1500P200 + L-Serine

Names: Phosphatidylserine synthase (yeast specific); Phosphatidylserine synthase yeast specific mitochondrial

Source identifiers: BiGG PSERS_SC, BiGG PSERSm_SC
MetaNetX MNXR143326
